MNXR188607: Ring 1,2-phenylacetyl-CoA epoxidase (NADPH)

Reaction: phenylacetyl-CoA + H(+) + O2 + NADPH = 2-(1,2-epoxy-1,2-dihydrophenyl)acetyl-CoA + NADP(+) + H2O
Mass and charge balanced.
Compounds:
- phenylacetyl-CoA (MNXM1104563; chebi:57390), C29H38N7O17P3S, charge -4, SMILES CC(C)(COP(=O)([O-])OP(=O)([O-])OC[C@H]1O[C@@H](N2C=NC3=C2N=CN=C3N)[C@H](O)[C@@H]1OP(=O)([O-])[O-])[C@@H](O)C(=O)NCCC(=O)NCCSC(=O)CC1=CC=CC=C1
- H(+) (MNXM1; mnx:PROTON), H, charge 1, SMILES [H+]
- O2 (MNXM735438; chebi:15379), O2, charge 0, SMILES O=O
- NADPH (MNXM738702; chebi:57783), C21H26N7O17P3, charge -4, SMILES NC(=O)C1=CN([C@@H]2O[C@H](COP(=O)([O-])OP(=O)([O-])OC[C@H]3O[C@@H](N4C=NC5=C4N=CN=C5N)[C@H](OP(=O)([O-])[O-])[C@@H]3O)[C@@H](O)[C@H]2O)C=CC1
- 2-(1,2-epoxy-1,2-dihydrophenyl)acetyl-CoA (MNXM2919; chebi:63458), C29H38N7O18P3S, charge -4, SMILES CC(C)(COP(=O)([O-])OP(=O)([O-])OC[C@H]1O[C@@H](N2C=NC3=C2N=CN=C3N)[C@H](O)[C@@H]1OP(=O)([O-])[O-])[C@@H](O)C(=O)NCCC(=O)NCCSC(=O)CC12C=CC=CC1O2
- NADP(+) (MNXM5; chebi:58349), C21H25N7O17P3, charge -3, SMILES NC(=O)C1=CC=C[N+]([C@@H]2O[C@H](COP(=O)([O-])OP(=O)([O-])OC[C@H]3O[C@@H](N4C=NC5=C4N=CN=C5N)[C@H](OP(=O)([O-])[O-])[C@@H]3O)[C@@H](O)[C@H]2O)=C1
- H2O (WATER; mnx:WATER), H2O, charge 0, SMILES [H]O[H]
EC numbers: 1.14.13.149 (phenylacetyl-CoA 1,2-epoxidase)

The same reaction in each source database:
- BiGG PACCOAE (Ring 1,2-phenylacetyl-CoA epoxidase (NADPH)): H2O H2O + Nicotinamide adenine dinucleotide phosphate + Ring 1,2-epoxyphenylacetyl-CoA = H+ + Nicotinamide adenine dinucleotide phosphate - reduced + O2 O2 + Phenylacetyl-CoA
- KEGG R09838 (phenylacetyl-CoA:oxygen oxidoreductase (1,2-epoxidizing)): Phenylacetyl-CoA + Oxygen + NADPH + H+ <=> 2-(1,2-Epoxy-1,2-dihydrophenyl)acetyl-CoA + H2O + NADP+
- MetaCyc RXN0-2042: phenylacetyl-CoA + dioxygen + NADPH + H+ => 2-(1,2-epoxy-1,2-dihydrophenyl)acetyl-CoA + NADP+ + H2O
- Rhea 32171: phenylacetyl-CoA + NADPH + O2 + H(+) = 2-(1,2-epoxy-1,2-dihydrophenyl)acetyl-CoA + NADP(+) + H2O
- ModelSEED rxn16679 (phenylacetyl-CoA:oxygen oxidoreductase (1,2-epoxidizing); R09838; phenylacetyl-CoA 1,2-epoxidase): NADPH + O2 + H+ + Phenylacetyl-CoA = H2O + NADP + 2-(1,2-Epoxy-1,2-dihydrophenyl)acetyl-CoA
